cob(I)inamide-[corrinoid adenosyltransferase] (cpd43107) in ModelSEED biochemistry

Formed in:
- Reduced electron-transferring flavoprotein + 2 cob(II)inamide-[corrinoid adenosyltransferase] <=> 3 H+ + oxidized [electron-transfer flavoprotein] + 2 cob(I)inamide-[corrinoid adenosyltransferase] (rxn54341)
Consumed in:
- ATP + cob(I)inamide-[corrinoid adenosyltransferase] <=> Triphosphate + Adenosyl cobinamide + apo-[corrinoid adenosyltransferase] (rxn54342)